ASNS (Homo sapiens): relations recorded in Recon X
These relations were computed from reaction records, so a cited paper may support only one of the underlying steps.

ASNS catalyses a step that follows the step catalysed by ACY3 [PMID 2564390, 2886907, 8252036]; CAD [PMID 2564390, 2565865, 2886907, 8619816]; GLUL [PMID 2564390, 2886907, 8551033, 9359847, 16267323, 18005987]; GOT1 [PMID 2225456, 2564390, 2886907, 6930651, 7460273]; HACD1 [PMID 2564390, 2886907, 8602861, 8661012, 10395894, 10721716 and 1 more]; HACD2 [PMID 2564390, 2886907, 8602861, 8661012, 10395894, 10721716 and 1 more]; LGSN [PMID 2564390, 2886907]; PAICS [PMID 2564390, 2886907]; SLC1A1 [PMID 2564390, 2886907, 14530974]; SLC1A2 [PMID 2564390, 2886907, 14530974]; SLC1A4 [PMID 2564390, 2886907, 11824937, 14502423]; SLC1A5 [PMID 2564390, 2886907, 8702519, 10698697, 14530974]; SLC1A6 [PMID 2564390, 2886907, 14530974]; SLC1A7 [PMID 2564390, 2886907, 14530974]; SLC25A12 [PMID 2564390, 2886907, 10369257, 10642534, 11566871, 12602510 and 5 more]; SLC25A13 [PMID 2564390, 2886907, 10369257, 10642534, 11566871, 12602510 and 5 more]; SLC25A19 [PMID 2564390, 2886907, 9829974, 11311135, 11742806, 15280038 and 1 more]; SLC25A20 [PMID 2564390, 2886907, 10823827]; SLC38A1 [PMID 2564390, 2886907, 10747860, 10891391, 10930503, 11325958 and 2 more]; SLC38A2 [PMID 2564390, 2886907, 10747860, 10891391, 10930503, 11325958 and 4 more]; SLC38A3 [PMID 2564390, 2886907, 10823827, 12845534]; SLC38A4 [PMID 2564390, 2886907, 10747860, 10891391, 10930503, 11325958 and 2 more]; SLC38A5 [PMID 2564390, 2886907, 10823827, 12845534]; SLC3A2 [PMID 2564390, 2886907, 10734121, 10863037, 11546643, 14770310 and 1 more]; SLC6A14 [PMID 2564390, 2886907, 10747860, 10891391, 10930503, 11325958 and 3 more].
ASNS catalyses a step that follows the step catalysed by SLC7A10 [PMID 2564390, 2886907, 10734121, 10863037, 14770310]; SLC7A5 [PMID 2564390, 2886907, 14770309, 14770310]; SLC7A6 [PMID 2564390, 2886907, 11546643, 14770309, 14770310, 18195088]; SLC7A7 [PMID 2564390, 2886907, 11546643, 18195088].
ASNS catalyses a step that precedes the step catalysed by AACS [PMID 2564390, 2886907, 12623130]; ABCA1 [PMID 2564390, 2886907, 14770309, 14770310]; ACSL1 [PMID 2564390, 2886907, 15292367]; ACSL3 [PMID 2564390, 2886907, 15292367]; ACSL4 [PMID 2564390, 2886907, 15292367]; ACY3 [PMID 2564390, 2886907, 8252036, 10837925]; AK1 [PMID 2564390, 2886907]; AK5 [PMID 2564390, 2886907, 9434148, 10215863]; AK7 [PMID 2564390, 2886907]; ALDH1A3 [PMID 2564390, 2886907, 11579996, 11946484]; ALDH3A1 [PMID 2564390, 2886907, 11579996, 11946484]; ALDH3B1 [PMID 2564390, 2886907, 11579996, 11946484]; ALDH3B2 [PMID 2564390, 2886907, 11579996, 11946484]; AMPD1 [PMID 1400401, 1429593, 2345176, 2564390, 2886907, 9857047]; AMPD2 [PMID 1400401, 1429593, 2345176, 2564390, 2886907, 7646062 and 2 more]; AMPD3 [PMID 1400401, 1429593, 2345176, 2564390, 2886907, 9857047]; BAAT [PMID 2564390, 2886907, 11980911]; BCAT1 [PMID 2564390, 2886907, 6933702, 9165094]; FASN [PMID 2564390, 2886907, 9759482, 14598172, 18406340]; FPGS [PMID 1409616, 2564390, 2886907, 8662720, 10777604]; GAD1 [PMID 1924293, 2564390, 2886907, 8088791, 10673368, 14691540 and 2 more]; GAD2 [PMID 1924293, 2564390, 2886907, 8088791, 10673368, 14691540 and 2 more]; GCLC [PMID 2564390, 2886907, 7826375, 9675072, 10515893, 10733484 and 2 more]; GCLM [PMID 2564390, 2886907, 7826375, 9675072, 10515893, 10733484 and 2 more]; GLUL [PMID 2564390, 2886907, 8551033, 9359847, 16267323, 18005987 and 1 more].
ASNS catalyses a step that precedes the step catalysed by GOT1 [PMID 2225456, 2564390, 2886907, 3346220, 6930651, 7113743 and 3 more]; GPD2 [PMID 1924964, 2009071, 2564390, 2884217, 2886907, 7341659 and 1 more]; GPT [PMID 1931970, 2564390, 2886907, 9119391, 11863375]; GPT2 [PMID 2564390, 2886907, 11863375]; HIBCH [PMID 1968061, 2564390, 2886907]; KYAT1 [PMID 2564390, 2886907, 8908429, 10559215, 10756023]; LEFTY1 [PMID 438652, 2564390, 2886907, 6173037, 10749848, 10884298 and 1 more]; LGSN [PMID 2564390, 2886907]; NME1 [PMID 1968061, 2564390, 2886907, 3511062]; NME1-NME2 [PMID 1968061, 2564390, 2886907, 3511062]; NME2 [PMID 1968061, 2564390, 2886907, 3511062]; NME3 [PMID 1968061, 2564390, 2886907, 3511062]; NME4 [PMID 1968061, 2564390, 2886907, 3511062]; NME5 [PMID 1968061, 2564390, 2886907, 3511062]; NME6 [PMID 1968061, 2564390, 2886907, 3511062]; NME7 [PMID 1968061, 2564390, 2886907, 3511062]; NT5C2 [PMID 2564390, 2886907, 11133996]; OXSM [PMID 2564390, 2886907, 9759482, 14598172, 18406340]; PKLR [PMID 1968061, 2564390, 2886907, 3511062]; PKM [PMID 1968061, 2564390, 2886907, 3511062]; PRPS1 [PMID 2564390, 2886907]; PRPS2 [PMID 2564390, 2886907]; PSAT1 [PMID 2564390, 2886907, 12633500]; PYCR1 [PMID 438652, 2564390, 2886907, 6173037, 10749848, 10884298 and 1 more]; PYCR2 [PMID 438652, 2564390, 2886907, 6173037, 10749848, 10884298 and 1 more].
ASNS catalyses a step that precedes the step catalysed by PYCR3 [PMID 438652, 2564390, 2886907, 6173037, 10749848, 10884298 and 1 more]; SLC17A6 [PMID 2564390, 2886907, 8632143, 11432869, 11698620, 12151341 and 2 more]; SLC17A7 [PMID 2564390, 2886907, 8632143, 11001057, 11432869, 11698620 and 4 more]; SLC17A8 [PMID 2564390, 2886907, 8632143, 11432869, 11698620, 12151341 and 3 more]; SLC1A5 [PMID 2564390, 2886907, 14530974]; SLC25A12 [PMID 2564390, 2886907, 10369257, 10642534, 11566871, 12602510 and 5 more]; SLC25A13 [PMID 2564390, 2886907, 10369257, 10642534, 11566871, 12602510 and 5 more]; SLC25A18 [PMID 2564390, 2886907, 11897791, 14598172, 15592994, 34679360]; SLC25A22 [PMID 2564390, 2886907, 11897791, 14598172, 15592994, 34679360]; SLC27A2 [PMID 2564390, 2886907]; SLC38A3 [PMID 2564390, 2886907, 10823827, 12845534]; SLC38A5 [PMID 2564390, 2886907, 10823827, 12845534]; SLC3A2 [PMID 2564390, 2886907, 7358676, 11417227, 14770310, 15151999]; SLC7A11 [PMID 2564390, 2886907, 7358676, 11417227, 14770310, 15151999]; SLC7A5 [PMID 2564390, 2886907, 14770309, 14770310]; SLC7A6 [PMID 2564390, 2886907, 14770309, 14770310].
ASNS controls consumption of L-aspartate(1-) [PMID 2564390, 2886907]; L-glutamine [PMID 2564390, 2886907].
ASNS controls production of L-asparagine [PMID 2564390, 2886907]; L-glutamate(1-) [PMID 2564390, 2886907]; adenosine 5'-monophosphate [PMID 2564390, 2886907].